Chorismate biosynthesis in Psychrobacter arcticus (strain DSM 17307 / VKM B-2377 / 273-4)

Class: Metabolic intermediate biosynthesis

Sub-pathway: chorismate from D-erythrose 4-phosphate and phosphoenolpyruvate
Step 2 of 7: 3-dehydroquinate synthase, gene aroB (Psyc_1877), UniProt Q4FQI3, EC 4.2.3.4
  7-phospho-2-dehydro-3-deoxy-D-arabino-heptonate = 3-dehydroquinate + phosphate [RHEA:21968]
  Cofactors: Co(2+), Zn(2+), NAD(+)
  Location: Cytoplasm
  Evidence for the pathway: by sequence model
Step 4 of 7: Shikimate dehydrogenase (NADP(+)), gene aroE (Psyc_0139), UniProt Q4FVE5, EC 1.1.1.25
  shikimate + NADP(+) = 3-dehydroshikimate + NADPH + H(+) [RHEA:17737]
  Evidence for the pathway: by sequence model
Step 5 of 7: Shikimate kinase, gene aroK (Psyc_1878), UniProt Q4FQI2, EC 2.7.1.71
  shikimate + ATP = 3-phosphoshikimate + ADP + H(+) [RHEA:13121]
  Cofactors: Mg(2+)
  Location: Cytoplasm
  Function: Catalyzes the specific phosphorylation of the 3-hydroxyl group of shikimic acid using ATP as a cosubstrate.
  Evidence for the pathway: by sequence model
Step 7 of 7: Chorismate synthase, gene aroC (Psyc_1455), UniProt Q4FRQ5, EC 4.2.3.5
  5-O-(1-carboxyvinyl)-3-phosphoshikimate = chorismate + phosphate [RHEA:21020]
  Cofactors: FMNH2
  Function: Catalyzes the anti-1,4-elimination of the C-3 phosphate and the C-6 proR hydrogen from 5-enolpyruvylshikimate-3-phosphate (EPSP) to yield chorismate, which is the branch point compound that serves as the starting substrate for the three terminal pathways of aromatic amino acid biosynthesis. This reaction introduces a second double bond into the aromatic ring system.
  Evidence for the pathway: by sequence model
